RAD59 (SGD:S000002217)
Organism: Saccharomyces cerevisiae S288C
Type: Gene Ontology causal activity model

Annotated activities:
- RAD59 acts in mitochondrial DNA repair [PMID 26540255]
- RAD59 acts in telomere maintenance via recombination [PMID 11238918]
- RAD59 acts in DNA amplification [PMID 23271978]
- RAD59 acts in regulation of DNA biosynthetic process [PMID 23824283]
- RAD59 acts in double-strand break repair via single-strand annealing [PMID 11606529]
- RAD59 has protein binding; input SNZ3 [PMID 10655498]
Other statements:
- RAD59 (located in cytoplasm) [PMID 22842922]
- RAD59 (located in mitochondrial matrix) [PMID 26540255]
- RAD59 (located in nucleus) [PMID 22842922]